Reaction: NADH + H+ + 2-Nitrosotoluene <-> NAD+ + N-(o-Tolyl)hydroxylamine (SABIO-RK)

Escherichia coli: enzyme. Source: Structural and mechanistic studies of Escherichia coli nitroreductase with the antibiotic nitrofurazone. Reversed binding orientations in different redox states of the enzyme (PMID 15684426).
  - NADH + 2-Nitrosotoluene + H+ => N-(o-Tolyl)hydroxylamine + NAD+; cofactor Riboflavin-5-phosphate
Escherichia coli: With NAD or NADP as acceptor (EC 1.7.1), nfsB (P38489). Source: Structural and mechanistic studies of Escherichia coli nitroreductase with the antibiotic nitrofurazone. Reversed binding orientations in different redox states of the enzyme (PMID 15684426).
  - H+ + 2-Nitrosotoluene + NADH => N-(o-Tolyl)hydroxylamine + NAD+; cofactor Riboflavin-5-phosphate